Reaction: H+ + NADPH + O2 + Benzpyrene <-> H2O + NADP+ + Benzo[a]pyrene-4,5-oxide (SABIO-RK)